Type I restriction enzyme EcoKI M protein (hsdM, b4349, UniProt P08957); also called M.EcoKI

Organism: Escherichia coli K-12 MG1655
EC: 2.1.1.72
Location: Cytoplasmic
General function: Involved in site-specific DNA-methyltransferase (adenine-specific) activity
Specific function: The M and S subunits together form a methyltransferase (MTase) that methylates two adenine residues in complementary strands of a bipartite DNA recognition sequence. In the presence of the R subunit the complex can also act as an endonuclease, binding to the same target sequence but cutting the DNA some distance from this site. Whether the DNA is cut or modified depends on the methylation state of the target sequence. When the target site is unmodified, the DNA is cut. When the target site is hemimethylated, the complex acts as a maintenance MTase modifying the DNA so that both strands become methylated. The EcoKI enzyme recognizes 5'-AACN(6)GTGC-3'

Reactions
S-Adenosylmethionine + DNA adenine <=> S-Adenosylhomocysteine + DNA 6-methylaminopurine

Metabolites
S-Adenosylhomocysteine

Gene Ontology
Function: binding; catalytic activity; DNA binding; methyltransferase activity; N-methyltransferase activity; nucleic acid binding; transferase activity; transferase activity, transferring one-carbon groups
Process: cellular macromolecule metabolic process; cellular metabolic process; DNA alkylation; DNA metabolic process; DNA methylation; DNA modification; macromolecule metabolic process; metabolic process; methylation; one-carbon metabolic process

References
PMID 9278503, PMID 7610040, PMID 16738553, PMID 3323532